Left side:
- 4-methylamino-L-phenylalanine [4-methylamino-L-phenylalanine zwitterion]: CHEBI:176804; formula C10H14N2O2, charge 0; SMILES CNc1ccc(C[C@H]([NH3+])C(=O)[O-])cc1
- S-adenosyl-L-methionine [S-adenosyl-L-methionine zwitterion]: CHEBI:59789; formula C15H23N6O5S, charge 1; SMILES C[S+](CC[C@H]([NH3+])C(=O)[O-])C[C@H]1O[C@@H](n2cnc3c(N)ncnc32)[C@H](O)[C@@H]1O
Right side:
- 4-dimethylamino-L-phenylalanine [4-dimethylamino-L-phenylalanine zwitterion]: CHEBI:176805; formula C11H16N2O2, charge 0; SMILES CN(C)c1ccc(C[C@H]([NH3+])C(=O)[O-])cc1
- S-adenosyl-L-homocysteine [S-adenosyl-L-homocysteine zwitterion]: CHEBI:57856; formula C14H20N6O5S, charge 0; SMILES Nc1ncnc2c1ncn2[C@@H]1O[C@H](CSCC[C@H]([NH3+])C(=O)[O-])[C@@H](O)[C@H]1O
- H(+) [hydron]: CHEBI:15378; formula H, charge 1; SMILES [H+]
Reaction SMILES (left to right): CNC1=CC=C(C[C@H]([NH3+])C(=O)[O-])C=C1.C[S+](CC[C@H]([NH3+])C(=O)[O-])C[C@H]1O[C@@H](N2C=NC3=C2N=CN=C3N)[C@H](O)[C@@H]1O>>CN(C)C1=CC=C(C[C@H]([NH3+])C(=O)[O-])C=C1.NC1=NC=NC2=C1N=CN2[C@@H]1O[C@H](CSCC[C@H]([NH3+])C(=O)[O-])[C@@H](O)[C@H]1O.[H+]
Status: approved, chemically balanced.

Enzymes curated in Swiss-Prot (1 proteins, 1 organisms):
- Streptomyces pristinaespiralis: papM, 4-amino-L-phenylalanine/4-methylamino-L-phenylalanine methyltransferase (P72542; physiological direction left-to-right; experimental; PMID:9044253)

Literature: PMID:9044253

These participants make up RHEA:67964: 4-methylamino-L-phenylalanine + S-adenosyl-L-methionine = 4-dimethylamino-L-phenylalanine + S-adenosyl-L-homocysteine + H(+)
